theobromine biosynthesis II (via xanthine) (MetaCyc pathway)

3 reactions in ModelSEED biochemistry, ordered through shared intermediates.

1. S-Adenosyl-L-methionine + XAN => S-Adenosyl-homocysteine + H+ + 3-Methylxanthine
  RXN-7602.c, rxn24324
2. S-Adenosyl-L-methionine + 3-Methylxanthine <=> S-Adenosyl-homocysteine + H+ + Theobromine
  RXN-7603.c, rxn24325
3. S-Adenosyl-L-methionine + XAN <=> S-Adenosyl-homocysteine + H+
  unnamed reaction, rxn42052

Classes: Purine Alkaloid Biosynthesis; Alkaloid Biosynthesis; Nitrogen-Containing Secondary Compound Biosynthesis; Secondary Metabolite Biosynthesis